LPS lipid A biosynthesis in Mycobacterium bovis (strain ATCC BAA-935 / AF2122/97)

Class: Bacterial outer membrane biogenesis

Member: Bifunctional protein GlmU, gene glmU (BQ2027_MB1046C), UniProt Q7VF00, EC 2.7.7.23, 2.3.1.157
  alpha-D-glucosamine 1-phosphate + acetyl-CoA = N-acetyl-alpha-D-glucosamine 1-phosphate + CoA + H(+) [RHEA:13725]
  N-acetyl-alpha-D-glucosamine 1-phosphate + UTP + H(+) = UDP-N-acetyl-alpha-D-glucosamine + diphosphate [RHEA:13509]
  Cofactors: Mg(2+)
  Location: Cytoplasm
  Function: Catalyzes the last two sequential reactions in the de novo biosynthetic pathway for UDP-N-acetylglucosamine (UDP-GlcNAc). The C-terminal domain catalyzes the transfer of acetyl group from acetyl coenzyme A to glucosamine-1-phosphate (GlcN-1-P) to produce N-acetylglucosamine-1-phosphate (GlcNAc-1-P), which is converted into UDP-GlcNAc by the transfer of uridine 5-monophosphate (from uridine 5-triphosphate), a reaction catalyzed by the N-terminal domain.
  Evidence for the pathway: by sequence model
